Reaction catalysed:
- Exonucleolytic cleavage in the 3'- to 5'-direction to yield nucleoside 5'-phosphates
Cofactors recorded on its proteins: Mg(2+) (13), Mn(2+) (3)

Swiss-Prot proteins (137 in 120 organisms):
- Acidithiobacillus ferrooxidans (Thiobacillus ferrooxidans): rnr (P54084)
- Actinobacillus pleuropneumoniae serotype 3 (strain JL03): rnb (B0BP37)
- Actinobacillus pleuropneumoniae serotype 5b (strain L20): rnb (A3N0B9)
- Actinobacillus pleuropneumoniae serotype 7 (strain AP76): rnb (B3GXJ4)
- Actinobacillus succinogenes (strain ATCC 55618 / DSM 22257 / CCUG 43843 / 130Z): rnb (A6VN85)
- Aeromonas hydrophila subsp. hydrophila (strain ATCC 7966 / DSM 30187 / BCRC 13018 / CCUG 14551 / JCM 1027 / KCTC 2358 / NCIMB 9240 / NCTC 8049): rnb (A0KFR1)
- Aquifex aeolicus (strain VF5): rnr (O67834)
- Arabidopsis thaliana (Mouse-ear cress): RICE1 (Q9SF21), RICE2 (Q9FNG3), RNR1 (Q6NQJ6)
- Bacillus subtilis (strain 168): rnr (O32231)
- Baumannia cicadellinicola subsp. Homalodisca coagulata: rnb (Q1LTG8)
- Bos taurus (Bovine): DIS3L (A0JN80)
- Buchnera aphidicola subsp. Acyrthosiphon pisum (strain 5A): rnb (B8D959)
- Buchnera aphidicola subsp. Acyrthosiphon pisum (strain APS) (Acyrthosiphon pisum symbiotic bacterium): rnb (P57354), rnr (P57628)
- Buchnera aphidicola subsp. Acyrthosiphon pisum (strain Tuc7): rnb (B8D7G3)
- Buchnera aphidicola subsp. Baizongia pistaciae (strain Bp): rnb (Q89AM0)
- Buchnera aphidicola subsp. Cinara cedri (strain Cc): rnb (Q057Q9)
- Buchnera aphidicola subsp. Schizaphis graminum (strain Sg): rnb (Q8K9Q5), rnr (Q8K917)
- Chlamydia muridarum (strain MoPn / Nigg): rnr (Q9PK00)
- Chlamydia pneumoniae (Chlamydophila pneumoniae): rnr (Q9Z848)
- Chlamydia trachomatis serovar D (strain ATCC VR-885 / DSM 19411 / UW-3/Cx): rnr (O84402)
- Citrobacter koseri (strain ATCC BAA-895 / CDC 4225-83 / SGSC4696): rnb (A8AG96)
- Cronobacter sakazakii (strain ATCC BAA-894) (Enterobacter sakazakii): rnb (A7MMD8)
- Danio rerio (Zebrafish) (Brachydanio rerio): dis3l (A2RV18)
- Edwardsiella piscicida: rnb (D0Z8E6)
- Enterobacter sp. (strain 638): rnb (A4WAX5)
- Erwinia tasmaniensis (strain DSM 17950 / CFBP 7177 / CIP 109463 / NCPPB 4357 / Et1/99): rnb (B2VKS8)
- Escherichia coli (strain 55989 / EAEC): rnb (B7L4C3)
- Escherichia coli (strain ATCC 8739 / DSM 1576 / NBRC 3972 / NCIMB 8545 / WDCM 00012 / Crooks): rnb (B1ITG7)
- Escherichia coli (strain K12 / DH10B): rnb (B1XBN7)
- Escherichia coli (strain K12 / MC4100 / BW2952): rnb (C4ZTY2)
- Escherichia coli (strain K12): rnb (P30850), rnr (P21499)
- Escherichia coli (strain SE11): rnb (B6IA03)
- Escherichia coli (strain SMS-3-5 / SECEC): rnb (B1LGE7)
- Escherichia coli (strain UTI89 / UPEC): rnb (Q1RC77)
- Escherichia coli O127:H6 (strain E2348/69 / EPEC): rnb (B7UR96)
- Escherichia coli O139:H28 (strain E24377A / ETEC): rnb (A7ZLA9)
- Escherichia coli O157:H7: rnb (Q8X7D6)
- Escherichia coli O157:H7 (strain EC4115 / EHEC): rnb (B5YZR8)
- Escherichia coli O17:K52:H18 (strain UMN026 / ExPEC): rnb (B7N4A3)
- Escherichia coli O1:K1 / APEC: rnb (A1AAQ4)
- Escherichia coli O45:K1 (strain S88 / ExPEC): rnb (B7MLW3)
- Escherichia coli O6:H1 (strain CFT073 / ATCC 700928 / UPEC): rnb (Q8FHT6)
- Escherichia coli O6:K15:H31 (strain 536 / UPEC): rnb (Q0TI78)
- Escherichia coli O7:K1 (strain IAI39 / ExPEC): rnb (B7NVR1)
- Escherichia coli O8 (strain IAI1): rnb (B7LY47)
- Escherichia coli O9:H4 (strain HS): rnb (A7ZZM6)
- Escherichia fergusonii (strain ATCC 35469 / DSM 13698 / CCUG 18766 / IAM 14443 / JCM 21226 / LMG 7866 / NBRC 102419 / NCTC 12128 / CDC 0568-73): rnb (B7LRZ1)
- Glaesserella parasuis serovar 5 (strain SH0165) (Haemophilus parasuis): rnb (B8F4C5)
- Haemophilus ducreyi (strain 35000HP / ATCC 700724): rnb (Q7VLX8)
- Haemophilus influenzae (strain 86-028NP): rnb (Q4QJL5)
- Haemophilus influenzae (strain ATCC 51907 / DSM 11121 / KW20 / Rd): rnb (P44440), rnr (P44907)
- Haemophilus influenzae (strain PittGG): rnb (A5UFG3)
- Helicobacter pylori (strain ATCC 700392 / 26695) (Campylobacter pylori): rnr (P56123)
- Helicobacter pylori (strain J99 / ATCC 700824) (Campylobacter pylori J99): rnr (Q9ZJX9)
- Homo sapiens (Human): DIS3L (Q8TF46), ERI1 (Q8IV48), HELZ2 (Q9BYK8), ISG20 (Q96AZ6)
- Klebsiella pneumoniae subsp. pneumoniae (strain ATCC 700721 / MGH 78578): rnb (A6T7Z4)
- Klebsiella variicola (strain 342) (Klebsiella pneumoniae): rnb (B5XS03)
- Lactococcus lactis subsp. lactis (strain IL1403) (Streptococcus lactis): rnr1 (Q9CH00), rnr2 (Q02146)
- Mannheimia succiniciproducens (strain KCTC 0769BP / MBEL55E): rnb (Q65SI5)
- Mus musculus (Mouse): Dis3l (Q8C0S1), Eri1 (Q7TMF2), Helz2 (E9QAM5), Isg20 (Q9JL16)
- Mycoplasmoides genitalium (strain ATCC 33530 / DSM 19775 / NCTC 10195 / G37) (Mycoplasma genitalium): rnr (P47350)
- Mycoplasmoides pneumoniae (strain ATCC 29342 / M129 / Subtype 1) (Mycoplasma pneumoniae): rnr (P75529)
- Mycoplasmopsis pulmonis (strain UAB CTIP) (Mycoplasma pulmonis): rnr (Q98QL0)
- Pasteurella multocida (strain Pm70): rnb (Q9CP74)
- Pectobacterium atrosepticum (strain SCRI 1043 / ATCC BAA-672) (Erwinia carotovora subsp. atroseptica): rnb (Q6D5S7)
- Pectobacterium carotovorum subsp. carotovorum (strain PC1): rnb (C6DK05)
- Photorhabdus laumondii subsp. laumondii (strain DSM 15139 / CIP 105565 / TT01) (Photorhabdus luminescens subsp. laumondii): rnb (Q7N4F5)
- Pongo abelii (Sumatran orangutan) (Pongo pygmaeus abelii): DIS3L (Q5R5N8)
- Proteus mirabilis (strain HI4320): rnb (B4EW02)
- Psychromonas ingrahamii (strain DSM 17664 / CCUG 51855 / 37): rnb (A1SWZ6)
- Rattus norvegicus (Rat): Dis3l (Q5U2P0), Eri1 (Q5FVR4)
- Saccharomyces cerevisiae (strain ATCC 204508 / S288c) (Baker's yeast): DSS1 (P39112)
- Salmonella agona (strain SL483): rnb (B5F571)
- Salmonella arizonae (strain ATCC BAA-731 / CDC346-86 / RSK2980): rnb (A9MQ20)
- Salmonella choleraesuis (strain SC-B67): rnb (Q57NV9)
- Salmonella dublin (strain CT_02021853): rnb (B5FU93)
- Salmonella enteritidis PT4 (strain P125109): rnb (B5R490)
- Salmonella gallinarum (strain 287/91 / NCTC 13346): rnb (B5R9Y0)
- Salmonella heidelberg (strain SL476): rnb (B4TJI0)
- Salmonella newport (strain SL254): rnb (B4T6U4)
- Salmonella paratyphi A (strain AKU_12601): rnb (B5BIE3)
- Salmonella paratyphi A (strain ATCC 9150 / SARB42): rnb (Q5PCZ6)
- Salmonella paratyphi B (strain ATCC BAA-1250 / SPB7): rnb (A9MWU8)
- Salmonella paratyphi C (strain RKS4594): rnb (C0Q3R1)
- Salmonella schwarzengrund (strain CVM19633): rnb (B4TX11)
- Salmonella typhi: rnb (Q8Z7C9)
- Salmonella typhimurium (strain LT2 / SGSC1412 / ATCC 700720): rnb (Q8ZP54)
- Schizosaccharomyces pombe (strain 972 / ATCC 24843) (Fission yeast): rpm1 (Q1MTN7)
- Serratia proteamaculans (strain 568): rnb (A8GF49)
- Shigella boydii serotype 18 (strain CDC 3083-94 / BS512): rnb (B2U0I4)
- Shigella boydii serotype 4 (strain Sb227): rnb (Q31ZY2)
- Shigella dysenteriae serotype 1 (strain Sd197): rnb (Q32GP4)
- Shigella flexneri: rnb (P59107), rnr (P30851)
- Shigella flexneri serotype 5b (strain 8401): rnb (Q0T5B1)
- Shigella sonnei (strain Ss046): rnb (Q3Z135)
- Sodalis glossinidius (strain morsitans): rnb (Q2NST6)
- Sus scrofa (Pig): ISG20 (Q66UW5)
- Thermotoga maritima (strain ATCC 43589 / DSM 3109 / JCM 10099 / NBRC 100826 / MSB8): rnr (Q9WZI1)
- Trypanosoma brucei brucei: DSS1 (Q86MA2)
- Ureaplasma parvum serovar 3 (strain ATCC 700970): rnr (Q9PR88)
- Vibrio atlanticus (strain LGP32) (Vibrio splendidus (strain Mel32)): rnb (B7VSB8)
- Vibrio cholerae serotype O1 (strain ATCC 39315 / El Tor Inaba N16961): rnb (Q9KLE1), rnr (Q9KNY1)
- Vibrio cholerae serotype O1 (strain ATCC 39541 / Classical Ogawa 395 / O395): rnb (A5F0G1)
- Vibrio cholerae serotype O1 (strain M66-2): rnb (C3LW69)
- Vibrio parahaemolyticus serotype O3:K6 (strain RIMD 2210633): rnb (Q87IJ9), rnr (P40611)
- Vibrio vulnificus (strain CMCP6): rnb (Q8D7K6)
- Vibrio vulnificus (strain YJ016): rnb (Q7MEL4)
- Xenopus laevis (African clawed frog): dis3l (Q6GN11)
- Xenopus tropicalis (Western clawed frog) (Silurana tropicalis): dis3l (Q0P4R5)
- Xenorhabdus bovienii (strain SS-2004) (Xenorhabdus nematophila subsp. bovienii): rnb (D3V184)
- Yersinia enterocolitica serotype O:8 / biotype 1B (strain NCTC 13174 / 8081): rnb (A1JM34)
- Yersinia pestis: rnb (Q8ZED8)
- Yersinia pestis (strain Pestoides F): rnb (A4TJ37)
- Yersinia pestis bv. Antiqua (strain Angola): rnb (A9R8T9)
- Yersinia pestis bv. Antiqua (strain Antiqua): rnb (Q1C7L1)
- Yersinia pestis bv. Antiqua (strain Nepal516): rnb (Q1CIZ7)
- Yersinia pseudotuberculosis serotype I (strain IP32953): rnb (Q66AH3)
- Yersinia pseudotuberculosis serotype IB (strain PB1/+): rnb (B2K4J2)
- Yersinia pseudotuberculosis serotype O:1b (strain IP 31758): rnb (A7FI01)
- Yersinia pseudotuberculosis serotype O:3 (strain YPIII): rnb (B1JKP2)

This is EC 3.1.13.1, exoribonuclease II.
Other names: ribonuclease II
Class: Hydrolases (EC 3.-.-.-) > Acting on ester bonds (EC 3.1.-.-) > Exoribonucleases producing 5'-phosphomonoesters (EC 3.1.13.-)
Comments:
- Preference for single-stranded RNA.
- The enzyme processes 3'-terminal extra-nucleotides of monomeric tRNA precursors, following the action of EC 3.1.26.5.
- Similar enzymes: RNase Q, RNase BN, RNase PIII, RNase Y.
- Formerly EC 3.1.4.20.
